OptFlux repository model iBif452: PPP
Organism: an organism that the file does not name
13 reactions and 13 genes.

- D-Glucose 6-phosphate_C6H13O9P + NADP+_C21H28N7O17P3 <=> H+ + NADPH_C21H30N7O17P3 + 6-phospho-D-glucono-1,5-lactone_C6H9O9P in the cytosol. glucose 6-phosphate dehydrogenase (EC 1.1.1.49), encoded by BIFADO_00994 and BIFADO_00993.
- H2O_H2O + 6-phospho-D-glucono-1,5-lactone_C6H9O9P => H+ + 6-Phospho-D-gluconate_C6H10O10P in the cytosol. 6-phosphogluconolactonase (EC 3.1.1.31), encoded by BIFADO_00992.
- NADP+_C21H28N7O17P3 + 6-Phospho-D-gluconate_C6H10O10P => CO2_CO2 + NADPH_C21H30N7O17P3 + D-Ribulose 5-phosphate_C5H11O8P in the cytosol. phosphogluconate dehydrogenase (EC 1.1.1.44), encoded by BIFADO_00412 and BIFADO_00991.
- alpha-D-Ribose 5-phosphate_C5H11O8P <=> D-Ribulose 5-phosphate_C5H11O8P in the cytosol. ribose-5-phosphate isomerase (EC 5.3.1.6), encoded by BIFADO_00616.
- D-Ribulose 5-phosphate_C5H11O8P <=> D-Xylulose 5-phosphate_C5H11O8P in the cytosol. ribulose 5-phosphate 3-epimerase (EC 5.1.3.1), encoded by BIFADO_01207.
- alpha-D-Ribose 5-phosphate_C5H11O8P + D-Xylulose 5-phosphate_C5H11O8P <=> Glyceraldehyde 3-phosphate_C3H7O6P + Sedoheptulose 7-phosphate_C7H15O10P in the cytosol. transketolase (EC 2.2.1.1), encoded by BIFADO_01156.
- D-Fructose 6-phosphate_C6H13O9P + D-Erythrose 4-phosphate_C4H9O7P <=> Glyceraldehyde 3-phosphate_C3H7O6P + Sedoheptulose 7-phosphate_C7H15O10P in the cytosol. transaldolase (EC 2.2.1.2), encoded by BIFADO_01155.
- D-Erythrose 4-phosphate_C4H9O7P + D-Xylulose 5-phosphate_C5H11O8P <=> D-Fructose 6-phosphate_C6H13O9P + Glyceraldehyde 3-phosphate_C3H7O6P in the cytosol. transketolase (EC 2.2.1.1), encoded by BIFADO_01156.
- ATP_C10H16N5O13P3 + alpha-D-Ribose 5-phosphate_C5H11O8P <=> H+ + 5-Phospho-alpha-D-ribose 1-diphosphate_C5H13O14P3 + AMP_C10H14N5O7P in the cytosol. phosphoribosylpyrophosphate synthetase (EC 2.7.6.1), encoded by BIFADO_01734 and BIFADO_01898.
- ATP_C10H16N5O13P3 + alpha-D-Ribose 1-phosphate_C5H11O8P => ADP_C10H15N5O10P2 + H+ + D-Ribose 1,5-bisphosphate_C5H8O11P2 in the cytosol. ribose 1-phosphokinase, no gene assigned.
- ADP_C10H15N5O10P2 + H+ + 2-Deoxy-D-ribose 5-phosphate_C5H11O7P <=> ATP_C10H16N5O13P3 + D-deoxy-D-ribose_C5H10O4 in the cytosol. ribokinase (EC 2.7.1.15), encoded by BIFADO_01736.
- ATP_C10H16N5O13P3 + D-Ribose_C5H10O5 => ADP_C10H15N5O10P2 + H+ + alpha-D-Ribose 5-phosphate_C5H11O8P in the cytosol. ribokinase (EC 2.7.1.15), encoded by BIFADO_01736.
- ATP_C10H16N5O13P3 + D-Gluconate_C6H12O7 => ADP_C10H15N5O10P2 + H+ + 6-Phospho-D-gluconate_C6H10O10P in the cytosol. gluconokinase (EC 2.7.1.12), encoded by BIFADO_00414.